Organism: Caenorhabditis elegans
Source: UbiBrowser, known E3 ligase substrates

Substrates (1):
- cebp1: PMID 28673818

E3 family: RING
E3 ubiquitin ligase: rpm1
